Type: protein
Organism: Homo sapiens

Targets:
1. [this protein] up-regulates Cytokine_production (phenotype) (indirect). PMID 30766540
2. [this protein] up-regulates Immune_response (phenotype) (indirect). PMID 30766540
3. [this protein] up-regulates Phagocytosis (phenotype) (indirect). PMID 30766540

Regulator: FCAR
Identifier: P24071
Protein name: Immunoglobulin alpha Fc receptor